Organism: Gloeobacter violaceus (strain ATCC 29082 / PCC 7421)

Member: Phosphate acyltransferase, gene plsX (gll0800), UniProt Q7NMG6, EC 2.3.1.274
  a fatty acyl-[ACP] + phosphate = an acyl phosphate + holo-[ACP] [RHEA:42292]
  Location: Cytoplasm
  Evidence for the pathway: by sequence model
Member: Glycerol-3-phosphate acyltransferase, gene plsY (gll0663), UniProt Q7NMV2, EC 2.3.1.275
  an acyl phosphate + sn-glycerol 3-phosphate = a 1-acyl-sn-glycero-3-phosphate + phosphate [RHEA:34075]
  Location: Cell inner membrane; Multi-pass membrane protein
  Function: Catalyzes the transfer of an acyl group from acyl-phosphate (acyl-PO(4)) to glycerol-3-phosphate (G3P) to form lysophosphatidic acid (LPA). This enzyme utilizes acyl-phosphate as fatty acyl donor, but not acyl-CoA or acyl-ACP.
  Evidence for the pathway: by sequence model

Pathway: phospholipid metabolism (lipid metabolism) in Gloeobacter violaceus (strain ATCC 29082 / PCC 7421).
